# Guanine nucleotide-binding protein alpha (Guanine nucleotide-binding protein G(s) subunit alpha isoforms short, GNAS, UniProt P63092)

Organism: Homo sapiens

## Reactions catalysed
Adenosine triphosphate => cAMP + Pyrophosphate
Adenosine triphosphate => Adenosine monophosphate + Pyrophosphate
Adenosine triphosphate => cAMP

## Reactions it takes part in
5-hydroxytryptamine receptor 4 + Guanosine triphosphate => 5-hydroxytryptamine receptor 4 + Guanosine diphosphate + Guanine nucleotide-binding protein gamma-beta + Guanine nucleotide-binding protein alpha; catalysed by Guanine nucleotide-binding protein alpha-beta-gamma
Guanine nucleotide-binding protein alpha + Adenylate cyclase type 2 => Guanine nucleotide-binding protein alpha + Adenylate cyclase type 2
Adrenocorticotropic hormone receptor + Guanosine triphosphate => Adrenocorticotropic hormone receptor + Guanine nucleotide-binding protein alpha + Guanine nucleotide-binding protein gamma-beta + Guanosine diphosphate; catalysed by Guanine nucleotide-binding protein alpha-beta-gamma
Adenosine receptor A2a + Guanosine triphosphate => Adenosine receptor A2a + Guanosine diphosphate + Guanine nucleotide-binding protein gamma-beta + Guanine nucleotide-binding protein alpha; catalysed by Guanine nucleotide-binding protein alpha-beta-gamma
Vasopressin V2 receptor bound to G protein complex + Guanosine triphosphate => Vasopressin V2 receptor + Guanine nucleotide-binding protein alpha + Guanine nucleotide-binding protein gamma-beta + Guanosine diphosphate
Histamine H2 receptor + Guanosine triphosphate => Guanosine diphosphate + Guanine nucleotide-binding protein alpha + Guanine nucleotide-binding protein gamma-beta + Histamine H2 receptor; catalysed by Guanine nucleotide-binding protein alpha-beta-gamma
D(1A) dopamine receptor + Guanosine triphosphate => Guanosine diphosphate + D(1A) dopamine receptor + Guanine nucleotide-binding protein alpha + Guanine nucleotide-binding protein gamma-beta; catalysed by Guanine nucleotide-binding protein alpha-beta-gamma
Adenosine receptor A2b + Guanosine triphosphate => Adenosine receptor A2b + Guanosine diphosphate + Guanine nucleotide-binding protein gamma-beta + Guanine nucleotide-binding protein alpha; catalysed by Guanine nucleotide-binding protein alpha-beta-gamma
Guanine nucleotide-binding protein alpha + Guanine nucleotide-binding protein gamma-beta + Prostaglandin D2 receptor + Guanosine triphosphate => Guanine nucleotide-binding protein gamma-beta + Guanine nucleotide-binding protein alpha + Prostaglandin D2 receptor + Guanosine diphosphate
Adenylate cyclase type 2 + Guanine nucleotide-binding protein alpha => Adenylate cyclase bound to G(s) subunit alpha
Follicle-stimulating hormone receptor bound to G protein complex + Guanosine triphosphate => Guanine nucleotide-binding protein gamma-beta + Guanine nucleotide-binding protein alpha + Follicle-stimulating hormone receptor + Guanosine diphosphate
Lutropin-choriogonadotropic hormone receptor + Guanosine triphosphate => Guanine nucleotide-binding protein alpha + Lutropin-choriogonadotropic hormone receptor + Guanosine diphosphate + Guanine nucleotide-binding protein gamma-beta; catalysed by Guanine nucleotide-binding protein alpha-beta-gamma
Prostacyclin receptor + Guanosine triphosphate => Prostacyclin receptor + Guanosine diphosphate + Guanine nucleotide-binding protein alpha + Guanine nucleotide-binding protein gamma-beta; catalysed by Guanine nucleotide-binding protein alpha-beta-gamma
5-hydroxytryptamine receptor 7 + Guanosine triphosphate => 5-hydroxytryptamine receptor 7 + Guanosine diphosphate + Guanine nucleotide-binding protein gamma-beta + Guanine nucleotide-binding protein alpha; catalysed by Guanine nucleotide-binding protein alpha-beta-gamma
5-hydroxytryptamine receptor 6 + Guanosine triphosphate => 5-hydroxytryptamine receptor 6 + Guanosine diphosphate + Guanine nucleotide-binding protein gamma-beta + Guanine nucleotide-binding protein alpha; catalysed by Guanine nucleotide-binding protein alpha-beta-gamma

## Regulation
Gonadotropin-releasing hormone receptor activates (+) Guanine nucleotide-binding protein alpha
Guanine nucleotide-binding protein alpha activates (+) Adenylate cyclase type 1
Beta-1 adrenergic receptor activates (+) Guanine nucleotide-binding protein alpha
Guanine nucleotide-binding protein alpha activates (+) Adenylate cyclase type 2
Guanine nucleotide-binding protein alpha activates (+) Adenylyl cyclase

## Function
Guanine nucleotide-binding proteins (G proteins) are involved as modulators or transducers in various transmembrane signaling systems. The G(s) protein is involved in hormonal regulation of adenylate cyclase:it activates the cyclase in response to beta-adrenergic stimuli